GTP-dependent dephospho-CoA kinase
Rhea reaction RHEA:61156

Enzyme classification: EC 2.7.1.237, GTP-dependent dephospho-CoA kinase
Equation: 3'-dephospho-CoA + GTP = GDP + CoA + H(+)
Left side:
- 3'-dephospho-CoA [3'-dephospho-CoA(2−)]: CHEBI:57328; formula C21H33N7O13P2S, charge -2; SMILES CC(C)(COP(=O)([O-])OP(=O)([O-])OC[C@H]1O[C@@H](n2cnc3c(N)ncnc32)[C@H](O)[C@@H]1O)[C@@H](O)C(=O)NCCC(=O)NCCS
- GTP [GTP(4−)]: CHEBI:37565; formula C10H12N5O14P3, charge -4; SMILES Nc1nc2c(ncn2[C@@H]2O[C@H](COP(=O)([O-])OP(=O)([O-])OP(=O)([O-])[O-])[C@@H](O)[C@H]2O)c(=O)[nH]1
Right side:
- GDP [GDP(3−)]: CHEBI:58189; formula C10H12N5O11P2, charge -3; SMILES Nc1nc2c(ncn2[C@@H]2O[C@H](COP(=O)([O-])OP(=O)([O-])[O-])[C@@H](O)[C@H]2O)c(=O)[nH]1
- CoA [coenzyme A(4−)]: CHEBI:57287; formula C21H32N7O16P3S, charge -4; SMILES CC(C)(COP(=O)([O-])OP(=O)([O-])OC[C@H]1O[C@@H](n2cnc3c(N)ncnc32)[C@H](O)[C@@H]1OP(=O)([O-])[O-])[C@@H](O)C(=O)NCCC(=O)NCCS
- H(+) [hydron]: CHEBI:15378; formula H, charge 1; SMILES [H+]
Reaction SMILES (left to right): CC(C)(COP(=O)([O-])OP(=O)([O-])OC[C@H]1O[C@@H](N2C=NC3=C2N=CN=C3N)[C@H](O)[C@@H]1O)[C@@H](O)C(=O)NCCC(=O)NCCS.NC1=NC2=C(N=CN2[C@@H]2O[C@H](COP(=O)([O-])OP(=O)([O-])OP(=O)([O-])[O-])[C@@H](O)[C@H]2O)C(=O)N1>>NC1=NC2=C(N=CN2[C@@H]2O[C@H](COP(=O)([O-])OP(=O)([O-])[O-])[C@@H](O)[C@H]2O)C(=O)N1.CC(C)(COP(=O)([O-])OP(=O)([O-])OC[C@H]1O[C@@H](N2C=NC3=C2N=CN=C3N)[C@H](O)[C@@H]1OP(=O)([O-])[O-])[C@@H](O)C(=O)NCCC(=O)NCCS.[H+]
Status: approved, chemically balanced.
Cross-references: MetaCyc RXN-22912; KEGG R12608

Enzymes curated in Swiss-Prot (61 proteins, 61 organisms):
- Thermococcus kodakarensis (strain ATCC BAA-918 / JCM 12380 / KOD1) (Pyrococcus kodakaraensis (strain KOD1)): TK1697, GTP-dependent dephospho-CoA kinase (Q5JIY7; experimental; PMID:31337720, PMID:38235908)
- Aeropyrum pernix (strain ATCC 700893 / DSM 11879 / JCM 9820 / NBRC 100138 / K1): APE_0256, GTP-dependent dephospho-CoA kinase (Q9YFJ2; by sequence model)
- Archaeoglobus fulgidus (strain ATCC 49558 / DSM 4304 / JCM 9628 / NBRC 100126 / VC-16): AF_1115, GTP-dependent dephospho-CoA kinase (O29150; by sequence model)
- Caldivirga maquilingensis (strain ATCC 700844 / DSM 13496 / JCM 10307 / IC-167): Cmaq_1963, GTP-dependent dephospho-CoA kinase (A8MBP6; by sequence model)
- Cenarchaeum symbiosum (strain A): CENSYa_0966, GTP-dependent dephospho-CoA kinase (A0RW81; by sequence model)
- Desulfurococcus amylolyticus (strain DSM 18924 / JCM 16383 / VKM B-2413 / 1221n) (Desulfurococcus kamchatkensis): DKAM_1343, GTP-dependent dephospho-CoA kinase (B8D6D8; by sequence model)
- Haloarcula marismortui (strain ATCC 43049 / DSM 3752 / JCM 8966 / VKM B-1809) (Halobacterium marismortui): rrnAC2831, GTP-dependent dephospho-CoA kinase (Q5UYR8; by sequence model)
- Halobacterium salinarum (strain ATCC 29341 / DSM 671 / R1): OE_3871R, GTP-dependent dephospho-CoA kinase (B0R6Y3; by sequence model)
- Haloquadratum walsbyi (strain DSM 16790 / HBSQ001): HQ_1339A, GTP-dependent dephospho-CoA kinase (Q18KI2; by sequence model)
- Halorubrum lacusprofundi (strain ATCC 49239 / DSM 5036 / JCM 8891 / ACAM 34): Hlac_2394, GTP-dependent dephospho-CoA kinase (B9LSM2; by sequence model)
- Hyperthermus butylicus (strain DSM 5456 / JCM 9403 / PLM1-5): Hbut_0437, GTP-dependent dephospho-CoA kinase (A2BJZ2; by sequence model)
- Ignicoccus hospitalis (strain KIN4/I / DSM 18386 / JCM 14125): Igni_0082, GTP-dependent dephospho-CoA kinase (A8A8L4; by sequence model)
- Korarchaeum cryptofilum (strain OPF8): Kcr_1362, GTP-dependent dephospho-CoA kinase (B1L6M9; by sequence model)
- Metallosphaera sedula (strain ATCC 51363 / DSM 5348 / JCM 9185 / NBRC 15509 / TH2): Msed_2239, GTP-dependent dephospho-CoA kinase (A4YIX5; by sequence model)
- Methanobrevibacter smithii (strain ATCC 35061 / DSM 861 / OCM 144 / PS): Msm_0195, GTP-dependent dephospho-CoA kinase (A5UJM2; by sequence model)
- Methanocaldococcus jannaschii (strain ATCC 43067 / DSM 2661 / JAL-1 / JCM 10045 / NBRC 100440) (Methanococcus jannaschii): MJ0395, GTP-dependent dephospho-CoA kinase (Q57838; by sequence model)
- Methanocella arvoryzae (strain DSM 22066 / NBRC 105507 / MRE50): UNCMA_21560, GTP-dependent dephospho-CoA kinase (Q0W6G4; by sequence model)
- Methanococcoides burtonii (strain DSM 6242 / NBRC 107633 / OCM 468 / ACE-M): Mbur_2282, GTP-dependent dephospho-CoA kinase (Q12TT4; by sequence model)
- Methanococcus aeolicus (strain ATCC BAA-1280 / DSM 17508 / OCM 812 / Nankai-3): Maeo_0282, GTP-dependent dephospho-CoA kinase (A6UTP9; by sequence model)
- Methanococcus maripaludis (strain C5 / ATCC BAA-1333): MmarC5_1195, GTP-dependent dephospho-CoA kinase (A4FZ59; by sequence model)
- Methanococcus maripaludis (strain C6 / ATCC BAA-1332): MmarC6_0469, GTP-dependent dephospho-CoA kinase (A9A6J1; by sequence model)
- Methanococcus maripaludis (strain C7 / ATCC BAA-1331): MmarC7_1439, GTP-dependent dephospho-CoA kinase (A6VJ76; by sequence model)
- Methanococcus maripaludis (strain DSM 14266 / JCM 13030 / NBRC 101832 / S2 / LL): MMP0442, GTP-dependent dephospho-CoA kinase (Q6M030; by sequence model)
- Methanococcus vannielii (strain ATCC 35089 / DSM 1224 / JCM 13029 / OCM 148 / SB): Mevan_1427, GTP-dependent dephospho-CoA kinase (A6US51; by sequence model)
- Methanocorpusculum labreanum (strain ATCC 43576 / DSM 4855 / Z): Mlab_0656, GTP-dependent dephospho-CoA kinase (A2SR73; by sequence model)
- Methanoculleus marisnigri (strain ATCC 35101 / DSM 1498 / JR1): Memar_2244, GTP-dependent dephospho-CoA kinase (A3CXR7; by sequence model)
- Methanopyrus kandleri (strain AV19 / DSM 6324 / JCM 9639 / NBRC 100938): MK1453, GTP-dependent dephospho-CoA kinase (Q8TVD9; by sequence model)
- Methanoregula boonei (strain DSM 21154 / JCM 14090 / 6A8): Mboo_0243, GTP-dependent dephospho-CoA kinase (A7I4V4; by sequence model)
- Methanosarcina acetivorans (strain ATCC 35395 / DSM 2834 / JCM 12185 / C2A): MA_3694, GTP-dependent dephospho-CoA kinase (Q8TJT3; by sequence model)
- Methanosarcina barkeri (strain Fusaro / DSM 804): Mbar_A0283, GTP-dependent dephospho-CoA kinase (Q46FS5; by sequence model)
- Methanosarcina mazei (strain ATCC BAA-159 / DSM 3647 / Goe1 / Go1 / JCM 11833 / OCM 88) (Methanosarcina frisia): MM_0598, GTP-dependent dephospho-CoA kinase (Q8PZ96; by sequence model)
- Methanosphaera stadtmanae (strain ATCC 43021 / DSM 3091 / JCM 11832 / MCB-3): Msp_0622, GTP-dependent dephospho-CoA kinase (Q2NGN3; by sequence model)
- Methanosphaerula palustris (strain ATCC BAA-1556 / DSM 19958 / E1-9c): Mpal_0601, GTP-dependent dephospho-CoA kinase (B8GFC4; by sequence model)
- Methanospirillum hungatei JF-1 (strain ATCC 27890 / DSM 864 / NBRC 100397 / JF-1): Mhun_2865, GTP-dependent dephospho-CoA kinase (Q2FTM6; by sequence model)
- Methanothermobacter thermautotrophicus (strain ATCC 29096 / DSM 1053 / JCM 10044 / NBRC 100330 / Delta H) (Methanobacterium thermoautotrophicum): MTH_266, GTP-dependent dephospho-CoA kinase (O26366; by sequence model)
- Methanothrix thermoacetophila (strain DSM 6194 / JCM 14653 / NBRC 101360 / PT) (Methanosaeta thermophila): Mthe_1323, GTP-dependent dephospho-CoA kinase (A0B8S7; by sequence model)
- Natronomonas pharaonis (strain ATCC 35678 / DSM 2160 / CIP 103997 / JCM 8858 / NBRC 14720 / NCIMB 2260 / Gabara) (Halobacterium pharaonis): NP_5076A, GTP-dependent dephospho-CoA kinase (Q3IMM9; by sequence model)
- Nitrosopumilus maritimus (strain SCM1): Nmar_1233, GTP-dependent dephospho-CoA kinase (A9A1F0; by sequence model)
- Picrophilus torridus (strain ATCC 700027 / DSM 9790 / JCM 10055 / NBRC 100828 / KAW 2/3): PTO0868, GTP-dependent dephospho-CoA kinase (Q6L0P9; by sequence model)
- Pyrobaculum aerophilum (strain ATCC 51768 / DSM 7523 / JCM 9630 / CIP 104966 / NBRC 100827 / IM2): PAE3284, GTP-dependent dephospho-CoA kinase (Q8ZTF1; by sequence model)
- Pyrobaculum arsenaticum (strain DSM 13514 / JCM 11321 / PZ6): Pars_1711, GTP-dependent dephospho-CoA kinase (A4WLJ5; by sequence model)
- Pyrobaculum calidifontis (strain DSM 21063 / JCM 11548 / VA1): Pcal_1764, GTP-dependent dephospho-CoA kinase (A3MX14; by sequence model)
- Pyrobaculum islandicum (strain DSM 4184 / JCM 9189 / GEO3): Pisl_0494, GTP-dependent dephospho-CoA kinase (A1RRU0; by sequence model)
- Pyrobaculum neutrophilum (strain DSM 2338 / JCM 9278 / NBRC 100436 / V24Sta) (Thermoproteus neutrophilus): Tneu_1532, GTP-dependent dephospho-CoA kinase (B1Y9M7; by sequence model)
- Pyrococcus abyssi (strain GE5 / Orsay): PYRAB16870, GTP-dependent dephospho-CoA kinase (Q9UY21; by sequence model)
- Pyrococcus furiosus (strain ATCC 43587 / DSM 3638 / JCM 8422 / Vc1): PF0254, GTP-dependent dephospho-CoA kinase (Q8U441; by sequence model)
- Pyrococcus horikoshii (strain ATCC 700860 / DSM 12428 / JCM 9974 / NBRC 100139 / OT-3): PH1909, GTP-dependent dephospho-CoA kinase (O59572; by sequence model)
- Saccharolobus islandicus (strain L.S.2.15 / Lassen #1) (Sulfolobus islandicus): LS215_1816, GTP-dependent dephospho-CoA kinase (C3MQZ9; by sequence model)
- Saccharolobus islandicus (strain M.14.25 / Kamchatka #1) (Sulfolobus islandicus): M1425_1688, GTP-dependent dephospho-CoA kinase (C3MWY7; by sequence model)
- Saccharolobus islandicus (strain M.16.27) (Sulfolobus islandicus): M1627_1804, GTP-dependent dephospho-CoA kinase (C3MZ47; by sequence model)
- Saccharolobus islandicus (strain M.16.4 / Kamchatka #3) (Sulfolobus islandicus): M164_1735, GTP-dependent dephospho-CoA kinase (C4KIC5; by sequence model)
- Saccharolobus islandicus (strain Y.G.57.14 / Yellowstone #1) (Sulfolobus islandicus): YG5714_1804, GTP-dependent dephospho-CoA kinase (C3N767; by sequence model)
- Saccharolobus islandicus (strain Y.N.15.51 / Yellowstone #2) (Sulfolobus islandicus): YN1551_1122, GTP-dependent dephospho-CoA kinase (C3NGG8; by sequence model)
- Saccharolobus solfataricus (strain ATCC 35092 / DSM 1617 / JCM 11322 / P2) (Sulfolobus solfataricus): SSO0416, GTP-dependent dephospho-CoA kinase (Q980A1; by sequence model)
- Staphylothermus marinus (strain ATCC 43588 / DSM 3639 / JCM 9404 / F1): Smar_0835, GTP-dependent dephospho-CoA kinase (A3DMS6; by sequence model)
- Sulfolobus acidocaldarius (strain ATCC 33909 / DSM 639 / JCM 8929 / NBRC 15157 / NCIMB 11770): Saci_0836, GTP-dependent dephospho-CoA kinase (Q4JAH6; by sequence model)
- Sulfurisphaera tokodaii (strain DSM 16993 / JCM 10545 / NBRC 100140 / 7) (Sulfolobus tokodaii): STK_03780, GTP-dependent dephospho-CoA kinase (Q975P2; by sequence model)
- Thermococcus onnurineus (strain NA1): TON_1911, GTP-dependent dephospho-CoA kinase (B6YW36; by sequence model)
- Thermofilum pendens (strain DSM 2475 / Hrk 5): Tpen_0578, GTP-dependent dephospho-CoA kinase (A1RXQ3; by sequence model)
- Thermoplasma acidophilum (strain ATCC 25905 / DSM 1728 / JCM 9062 / NBRC 15155 / AMRC-C165): Ta1091, GTP-dependent dephospho-CoA kinase (Q9HJ80; by sequence model)
- Thermoplasma volcanium (strain ATCC 51530 / DSM 4299 / JCM 9571 / NBRC 15438 / GSS1): TV0483, GTP-dependent dephospho-CoA kinase (Q97BH2; by sequence model)

Literature: PMID:31337720, PMID:38235908
